7,8-dihydroneopterin triphosphate biosynthesis in Nostoc sp. (strain PCC 7120 / SAG 25.82 / UTEX 2576)

Class: Cofactor biosynthesis

Sub-pathway: 7,8-dihydroneopterin triphosphate from GTP
Step 1 of 1: GTP cyclohydrolase 1 1, gene folE1 (alr5287), UniProt Q8YLL1, EC 3.5.4.16
  GTP + H2O = 7,8-dihydroneopterin 3'-triphosphate + formate + H(+) [RHEA:17473]
Step 1 of 1: GTP cyclohydrolase 1 2, gene folE2 (all4721), UniProt Q8YN49, EC 3.5.4.16
  GTP + H2O = 7,8-dihydroneopterin 3'-triphosphate + formate + H(+) [RHEA:17473]
